A biochemical reaction

[Equation]
3'-Phosphoadenylyl sulfate + [Heparan sulfate]-glucosamine <=> Adenosine 3',5'-bisphosphate + [Heparan sulfate]-glucosamine 3-sulfate

[Compounds]
- 3'-Phosphoadenylyl sulfate (C00053, C10H15N5O13P2S)
- Adenosine 3',5'-bisphosphate (C00054, C10H15N5O10P2)
- [Heparan sulfate]-glucosamine 3-sulfate (C11553)
- [Heparan sulfate]-glucosamine (C22549, C12H16NO11R2(R1)3)

[Substrate-product pairs]
- 3'-Phosphoadenylyl sulfate / Adenosine 3',5'-bisphosphate (RC00007)
- [Heparan sulfate]-glucosamine 3-sulfate / [Heparan sulfate]-glucosamine (RC00231)

Name of this reaction: 3'-phosphoadenylyl-sulfate:[heparan sulfate]-glucosamine 3-sulfotransferase
KEGG reaction R05798

[Enzymes]
- [heparan sulfate]-glucosamine 3-sulfotransferase 1 (EC 2.8.2.23)
- [heparan sulfate]-glucosamine 3-sulfotransferase 2 (EC 2.8.2.29)
- [heparan sulfate]-glucosamine 3-sulfotransferase 3 (EC 2.8.2.30)

[Cross-references]
- RHEA: 15464
